RuvB-like 1 (gene RUVBL1, UniProt Q9Y265, HMDBP11929, locus 3q21); also called 49 kDa TATA box-binding protein-interacting protein, 54 kDa erythrocyte cytosolic protein, INO80 complex subunit H, Nuclear matrix protein 238, Pontin 52, TIP49a, TIP60-associated protein 54-alpha, 49 kDa TBP-interacting protein, ECP-54, NMP 238, TAP54-alpha

Organism: Homo sapiens
EC: 3.6.4.12
Specific function: Possesses single-stranded DNA-stimulated ATPase and ATP-dependent DNA helicase (3' to 5') activity; hexamerization is thought to be critical for ATP hydrolysis and adjacent subunits in the ring-like structure contribute to the ATPase activity. Component of the NuA4 histone acetyltransferase complex which is involved in transcriptional activation of select genes principally by acetylation of nucleosomal histones H4 and H2A. This modification may both alter nucleosome - DNA interactions and promote interaction of the modified histones with other proteins which positively regulate transcription. This complex may be required for the activation of transcriptional programs associated with oncogene and proto-oncogene mediated growth induction, tumor suppressor mediated growth arrest and replicative senescence, apoptosis, and DNA repair. The NuA4 complex ATPase and helicase activities seem to be, at least in part, contributed by the association of RUVBL1 and RUVBL2 with EP400. NuA4 may also play a direct role in DNA repair when recruited to sites of DNA damage. Proposed core component of the chromatin remodeling INO80 complex which is involved in transcriptional regulation, DNA replication and probably DNA repair. Plays an essential role in oncogenic transformation by MYC and also modulates transcriptional activation by the LEF1/TCF1-CTNNB1 complex. Essential for cell proliferation. May be able to bind plasminogen at cell surface and enhance plasminogen activation.

Pathways:
Wnt signaling pathway (map04310)

Associated metabolites:
Adenosine triphosphate; Water; ADP; Phosphate

Gene Ontology:
Biological process: histone H4 acetylation; mitosis; regulation of transcription from RNA polymerase II promoter; cell division; regulation of growth; DNA recombination; spermatogenesis; transcription, DNA-dependent; DNA repair; CENP-A containing nucleosome assembly at centromere; histone H2A acetylation
Cellular component: microtubule organizing center; Ino80 complex; NuA4 histone acetyltransferase complex; MLL1 complex; nuclear matrix; Golgi apparatus; membrane
Molecular function: ATP binding; DNA helicase activity